Extracorporeal Photopheresis in Solid Organ Transplantation: Modulating B-cell Responses to Improve Graft Survival
Extracorporeal Photopheresis in Solid Organ Transplantation: Modulating B-cell Responses to Improve Graft Survival. Filipe Nogueira, et al. Transplant Direct. 2025 Sep;11(9). PMC13155511, F1

B-cell differentiation on antigen recognition occurs via 2 main pathways: the extrafollicular pathway, where CD11c+ B cells (DN2 and activated naïve B cells) and CD11c− B cells (DN3) differentiate into short-lived plasmablasts that secrete low-affinity IgM or IgG antibodies with limited SHM mutations, and the germinal center pathway, involving repeated cycling between the dark zone (proliferation and SHM) and the light zone (antigen re-encounter and selection with Tfh help), resulting in high-affinity switched B cells. ActB are cells recently activated via the germinal center pathway, displaying traits intermediate between MBCs and PCs. These cells are considered precursors to switched MBCs and long-lived PCs that secrete high-affinity antibodies. This figure was created using Biorender. ActB, activated B cells; BCR, B-cell receptor; CSR, class switch recombination; DC, dendritic cells; DN2/3, double-negative 2/3 B cells; FDC, follicular dendritic cells; IgG, immunoglobulin G; IgM, immunoglobulin M; MBCs, memory B cells; PCs, plasma cells; SHM, somatic hypermutation; Tfh, follicular T-helper cells

Text mining of the figure suggests these Homo sapiens genes: BCR, CD27, ACTB
